# PRPH mutation
KEGG variant 5630v1, Homo sapiens
Type: Loss of function
Gene: PRPH  peripherin

## Variations
* mutations; OmimVar: 170710

## Networks
* Cytoskeleton in neurons (nt06541)

## Diseases
* Amyotrophic lateral sclerosis (ALS) (H00058)

## References
* Gros-Louis F et al. A frameshift deletion in peripherin gene associated with amyotrophic lateral sclerosis. J Biol Chem 279:45951-6 (2004) PMID:15322088
